Automatic matches of the figure's words to Homo sapiens gene names (unchecked): TYK2, JAK1, STAT2, STAT1

Caption: IFN-α signal transduction. Binding of IFN-α to its cognate receptor on the cell surface results in activation of the Janus activated kinase (JAK)/STAT signaling pathway culminating in the production of interferon-stimulated genes (ISGs), many of which have anti-viral properties that act to limit HCV infection. Alcohol inhibits Y701, decreases interferon-stimulated response element (ISRE) activity, and subsequently dampens the ISG response.
Paper: Impact of alcohol on hepatitis C virus replication and interferon signaling. Erin M McCartney, et al. World J Gastroenterol. 2010 Mar 21;16(11):1337-1343. PMC2842525, F2
Pathway figure: IFNA signal transduction
